Complex: INSR-IRS1-PIK3R1 complex, insulin induced
Organism: Mammalia
Source: CORUM 5.0

Subunits:
1. INSR
2. IRS1
3. PIK3R1